# CABP1
Organism: Homo sapiens
Identifier: Q9NZU7
Protein name: Calcium-binding protein 1

Regulation collected from pathway and interaction resources:
- CSNK2A1 (Casein kinase II subunit alpha) acts on CABP1 [PhosphoSite; PMID 14685260]
- CSNK2A2 (Casein kinase II subunit alpha') acts on CABP1 [HPRD, PhosphoPoint, PhosphoSite, iPTMnet; PMID 14685260]
- Phosphorylation at Ser120 by CSNK2A1 [KEA; PMID 14685260]; CSNK2A2 [KEA; PMID 14685260]
- Phosphorylation at Ser180 by CSNK2A1 [KEA; PMID 14685260]; CSNK2A2 [KEA; PMID 14685260]
- Binding partners, no direction known: CACNA1A [BioGRID, HPRD, Lit-BM-17; PMID 11865310, 14570872]; CACNA1C [DIP, HINT, HPRD, SPIKE; PMID 21134641, 15140941, 17145710]; ITPR1 [HINT, HPRD; PMID 12032348, 14685260, 14570872]; VDR [KEGG]

Intercellular roles and location: ecm, extracellular, intracellular, ion channel, plasma membrane, transporter